Reaction: L-alanine [side 1] + Na(+) [side 2] + L-isoleucine [side 2] = L-alanine [side 2] + Na(+) [side 1] + L-isoleucine [side 1]
Mass and charge balanced. Transport between compartments.
Compounds:
- L-alanine (MNXM1105732; chebi:57972), C3H7NO2, charge 0, SMILES C[C@H]([NH3+])C(=O)[O-]
- Na(+) (MNXM27; chebi:29101), Na, charge 1, SMILES [Na+]
- L-isoleucine (MNXM728337; chebi:58045), C6H13NO2, charge 0, SMILES CC[C@H](C)[C@H]([NH3+])C(=O)[O-]

The same reaction in each source database:
- BiGG: L-Isoleucine [cytosol] + Sodium [cytosol] + L-Alanine [extracellular] = L-Alanine [cytosol] + L-Isoleucine [extracellular] + Sodium [extracellular]
- VMH: Sodium [extracellular] + L-alanine [cytosol] + L-isoleucine [extracellular] => Sodium [cytosol] + L-alanine [extracellular] + L-isoleucine [cytosol]

Names: Y+LAT2 Utilized transport

Source identifiers: BiGG r1898, VMH r1898
MetaNetX MNXR105810
